migalastat
Homo sapiens, Comparative Toxicogenomics Database, MeSH C090092

Interactions in context:
- [GLA protein mutant form binds to GLA protein mutant form] which results in decreased susceptibility to migalastat (PMID 22773828)

Effects on cell and tissue processes:
- migalastat results in increased cell death, in HL-60 Cells (PMID 12769816)
- migalastat results in decreased glycosylation, in HL-60 Cells (PMID 12769816)
